# N-acylneuraminate-9-phosphatase (NANP, UniProt Q8TBE9)

Organism: Homo sapiens
Cofactors: Magnesium
EC: 3.1.3.29

## Reactions catalysed
N-Acetylneuraminate 9-phosphate + Water => N-Acetylneuraminic acid + Phosphate